# MAFK
Organism: Homo sapiens
Identifier: O60675
Protein name: Transcription factor MafK

Regulation collected from pathway and interaction resources:
1. BACH1 (Transcription regulator protein BACH1) activates MAFK [HINT, HPRD, SIGNOR; PMID 19011633, 26496610, 33961781, 8887638]
2. HDAC1 (Histone deacetylase 1) inhibits MAFK [NRF2ome; PMID 18241676]
3. HDAC3 (Histone deacetylase 3) inhibits MAFK [NRF2ome, SPIKE; PMID 18241676]
4. HOXD12 (Homeobox protein Hox-D12) inhibits MAFK [SIGNOR; PMID 11036080]
5. PRRX1 (Paired mesoderm homeobox protein 1) inhibits MAFK [SIGNOR; PMID 11036080]
6. FOXP3 (Forkhead box protein P3) regulates transcription of MAFK [HTRIdb; PMID 20554955]
7. Transcription factors without a cited paper, each induces transcription of MAFK: GATA1, GATA4, GATA6 [TFactS]; GATA2 [PAZAR, TFactS, DoRothEA confidence D]
8. Binding partners, no direction known: BACH2 [HINT, HPRD, HuRI, IntAct; PMID 33961781, 8887638, 32296183]; NFE2 [HINT, HPRD; PMID 8355703, 9150357]; NFE2L2 [BioGRID, HINT, HPRD, HuRI, IntAct, Lit-BM-17, SPIKE; PMID 10747902, 32911434, 33961781, 11013233, 9150357, 21988832, 32296183, 23737527]; NFE2L3 [BioGRID, HINT, HPRD; PMID 10037736, 33961781]

Intercellular roles and location: intracellular